Data on one enzyme class from the literature (BRENDA) (part 10 of 17)
Reaction: D-glyceraldehyde 3-phosphate + phosphate + NAD+ = 3-phospho-D-glyceroyl phosphate + NADH + H+
Natural substrates and products in Plasmodium falciparum: D-glyceraldehyde 3-phosphate + phosphate + NAD+ -> 3-phospho-D-glyceroyl phosphate + NADH + H+ [Satchell 2005, Robien 2006, Sangolgi 2016]; interaction of recombinant PfGapdh with Pfeno, human plasminogen, lysozyme and alpha-tubulin [Sangolgi 2016]
Substrates and products in Plasmodium falciparum: D-glyceraldehyde 3-phosphate + phosphate + NAD+ -> 3-phospho-D-glyceroyl phosphate + NADH + H+ [Akinyi 2008]
Cofactors in Plasmodium falciparum: NADH (one molecule NAD+ is bound to each of the four subunits of the tetrameric enzyme) [Satchell 2005]; NADH [Robien 2006]; NAD+ [Akinyi 2008, Sangolgi 2016]
Inhibitors (-) in Plasmodium falciparum: ferriprotoporphyrin IX [Satchell 2005]; ferriprotoporphorin IX [Robien 2006]; ferriprotoporphyrin IX (strongly inhibits PfGapdh, in contrast to the human GAPDH) [Sangolgi 2016]
KM in Plasmodium falciparum: Michaelis-Menten kinetics [Sangolgi 2016]; 0.25 mM for D-glyceraldehyde 3-phosphate (recombinant enzyme, pH and temperature not specified in the publication) [Sangolgi 2016]; 0.28 mM for NAD+ (recombinant enzyme, pH and temperature not specified in the publication) [Sangolgi 2016]
Specific activity in Plasmodium falciparum: 12.6 µmol/min/mg (purified recombinant enzyme, pH and temperature not specified in the publication) [Sangolgi 2016]
Function in Plasmodium falciparum: physiological function (enzyme Gapdh is likely to have multiple nonglycolytic functions in the parasite in additon to its function in glycolysis. During intra-erythrocytic phage of its life cycle in humans, the parasite solely relies on glycolysis for its energy needs) [Sangolgi 2016]
Localisation in Plasmodium falciparum: cytoplasm [Robien 2006]; cytosol [Akinyi 2008]
Subunits in Plasmodium falciparum: homotetramer [Satchell 2005]; tetramer [Robien 2006]; homotetramer (4 * 36636, wild-type enzyme, sequence calculation, 4 * 40000, about, recombinant N-terminally prolongated enzyme, SDS-PAGE, 4 * 40355, recombinant N-terminally prolongated enzyme, sequence calculation) [Sangolgi 2016]
Molecular weight in Plasmodium falciparum: 36000 Da (monomer) [Satchell 2005]; 130000 Da (tetramer, estimated by gel filtration) [Satchell 2005]; 36600 Da (monomer) [Robien 2006]; 150000 Da (recombinant N-terminally prolongated enzyme, gel filtration) [Sangolgi 2016]; 161984 Da (recombinant N-terminally prolongated enzyme, mass spectrometry) [Sangolgi 2016]
pH optimum in Plasmodium falciparum: 9 (recombinant enzyme) [Sangolgi 2016]
pI in Plasmodium falciparum: 7.6 (calculated) [Robien 2006]; 7.77 (recombinant wild-type enzyme, sequence calculation and isoelectric focusing) [Sangolgi 2016]; 8.33 (recombinant N-terminally prolongated enzyme, sequence calculation and isoelectric focusing) [Sangolgi 2016]
Storage in Plasmodium falciparum: -80°C, HEPES buffer, pH 7.25, 500 mM NaCl, 5% glycerol, 2 mM DTT, 0.025% sodium azide [Robien 2006]
Crystal structure in Plasmodium falciparum: crystals of tag-free protein diffracts X-rays to 2.6 A resolution, of the His-tagged protein to 4.0 A [Satchell 2005]; the crystal structure is solved at 2.25 A resolution [Robien 2006]
Cloning in Plasmodium falciparum: into the pET15b vector for expression in Escherichia coli BL21DE3 cells [Satchell 2005]; into the pET14b vector for expression in Escherichia coli BL21 Star cells [Robien 2006]; Gapdh gene is located on chromosome 14, recombinant expression of His6-tagged enzyme in Escherichia coli strain BL21(DE3), addition of 36 amino acid residues (MGS SHHHHHHSSGLVPRGSHMASMTGGNNMGRGSGF-) at the N-terminus of rPfGapdh [Sangolgi 2016]
Purification in Plasmodium falciparum: the filtered supernatant of the centrifuged cell lysate is applied onto 3 ml Talon resin, the His-tag is removed, further purification by gel filtration [Satchell 2005]; purified on Superflow NTA nickel resin and gel chromatography, Superdex 75 26/60 [Robien 2006]; recombinant His6-tagged enzyme 2.8fold from Escherichia coli strain BL21(DE3) by nickel affinity chromatography [Sangolgi 2016]
Application in Plasmodium falciparum: medicine (potential antimalarial target) [Satchell 2005]; medicine (crystallography may provide structural detail for the development of lead compounds and drug design of novel antimalarials) [Robien 2006]; medicine (G3PDH is a potential target for antimalarial drug development) [Akinyi 2008]; drug development (Gapdh can be an effective target for anti-malarial chemotherapeutics. Enzyme PfGapdh shows an extra ligand binding capacity in the vicinity of the NAD+ binding region of the active site that may offer an opportunity to design and develop novel antimalarials) [Sangolgi 2016]
Natural substrates and products in Spinacia oleracea: 3-phospho-D-glyceroyl phosphate + NADH + H+ -> D-glyceraldehyde 3-phosphate + phosphate + NAD+ [Zaffagnini 2007, Trost 2006]; D-glyceraldehyde 3-phosphate + phosphate + NAD+ <=> 3-phospho-D-glyceroyl phosphate + NADH + H+ [Gaston 2013]
Substrates and products in Spinacia oleracea: D-glyceraldehyde 3-phosphate + phosphate + NAD+ -> 3-phospho-D-glyceroyl phosphate + NADH [Speranza 1982, Speranza 1978, Mann 1979]; D-glyceraldehyde 3-phosphate + phosphate + NAD+ -> 3-phospho-D-glyceroyl phosphate + NADH + H+ [Holtgrefe 2008]
Cofactors in Spinacia oleracea: NAD+ [Speranza 1982, Mann 1979, Holtgrefe 2008, Gaston 2013]; NAD+ (contains about 1.8 mol NAD+ per mol of enzyme) [Speranza 1978]; NADH [Zaffagnini 2007, Trost 2006, Gaston 2013]; NADPH [Zaffagnini 2007]
Inhibitors (-) in Spinacia oleracea: pentalenolactone (irreversible) [Mann 1979]; glutathione (formation of mixed disulfide between glutathione and GAPDH results in the inhibition of enzyme activity) [Zaffagnini 2007]; H2O2 [Zaffagnini 2007]; glutathione (inactivation with 10 mM glutathione is reversible upon addition of 20 mM dithiothreitol) [Holtgrefe 2008]; oxidized glutathione (inactivation, at least partially reversible upon addition of dithiothreitol) [Holtgrefe 2008]; S-nitrosoglutathione (inactivation, at least partially reversible upon addition of dithiothreitol; inactivation with 0.5 mM S-nitrosoglutathione is reversible upon addition of 20 mM dithiothreitol) [Holtgrefe 2008]
KM in Spinacia oleracea: 0.25 mM for NAD+ [Speranza 1978]; 0.4 mM for D-glyceraldehyde 3-phosphate [Speranza 1978]
kcat in Spinacia oleracea: 50 s-1 for D-glyceraldehyde 3-phosphate [Speranza 1982]
Specific activity in Spinacia oleracea: 80.4 µmol/min/mg [Speranza 1982]; 90 µmol/min/mg (purified enzyme) [Holtgrefe 2008]
Function in Spinacia oleracea: evolution (convergent evolution in GapA/B and GapC1, plastid GapC1 and GapA represent two independent cases of functional divergence and adaptations to the Calvin cycle entailing a shift in subcellular targeting and a shift in binding preference from NAD+ to NADPH. Comparisons between GapA sequences and cytosolic GAPDH and GapC1 and cytosolic GAPDH sequences (Gap2, GapA, GapB, or GapC1) to identify possible functionally divergent sites, homology modeling, phylogenetic tree, detailed overview) [Gaston 2013]; physiological function (glyceraldehyde-3-phosphate dehydrogenase (GAPDH) is a key enzyme of the glycolytic pathway, reversibly catalyzing the sixth step of glycolysis and concurrently reducing the coenzyme NAD+ to NADH) [Gaston 2013]
Localisation in Spinacia oleracea: chloroplast [Zaffagnini 2007, Trost 2006]; cytosol [Holtgrefe 2008, Gaston 2013]
Source tissue in Spinacia oleracea: leaf [Speranza 1982, Speranza 1978, Holtgrefe 2008]
Subunits in Spinacia oleracea: x * 14000 + x * 37000, SDS-PAGE [Speranza 1978]; heterotetramer (A2B2-GAPDH, light conformation, B subunits are almost identical to A subunits, expect for the presence of a C-terminal extension containing a pair of cysteines, which is the target of TRX regulation) [Zaffagnini 2007]; multimer (A8B8-GAPDH, dark conformation, B subunits are almost identical to A subunits, expect for the presence of a C-terminal extension containing a pair of cysteines, which is the target of TRX regulation) [Zaffagnini 2007]; homotetramer (GAPDH-A4, homotetramer GapA subunits) [Trost 2006]; homotetramer (functional GAPDH is a homotetramer, with each monomer composed of two domains: the N-terminal coenzyme binding domain and the C-terminal catalytic domain. The catalytic domain contains the Ps and Pi sites, which bind the C(3) phosphate of the substrate and the inorganic phosphate ion, respectively, during the phosphorylation step carried out by the enzyme. The S-loop folds over in close proximity to the bound cofactor, modelling) [Gaston 2013]
Molecular weight in Spinacia oleracea: 180000 Da [Speranza 1982]; Cys content is higher than that found in analogous enzymes [Speranza 1978]; 14000 Da (x * 14000 + x * 37000, SDS-PAGE) [Speranza 1978]; 37000 Da (x * 14000 + x * 37000, SDS-PAGE) [Speranza 1978]; 150000 Da [Speranza 1978]; 36140 Da (theoretical mass of the A subunit) [Zaffagnini 2007]; 39360 Da (theoretical mass of the B subunit) [Zaffagnini 2007]
pH optimum in Spinacia oleracea: 8.9-9.1 [Speranza 1982]
Storage in Spinacia oleracea: -20°C, 30% of the original activity remains after 6 months [Speranza 1982]
Oxidation stability in Spinacia oleracea: stable after reactivation and desalting for at least 2 h when incubated in the presence of 20 mM dithiothreitol, but less stable when both, NAD+ and the reductant, are omitted in the pre-incubation assays, under this condition the enzymes seem to be very sensitive towards traces of oxygen in the media, but upon addition of 20 mM dithiothritol after 1 h, the full activity is restored [Holtgrefe 2008]
Crystal structure in Spinacia oleracea: quaternary structure of the GAPDH A2B2 heterotetramer, PDB ID 2PKQ, from Spinacia oleracea, crystallographic subunits O (GapB) and R (GapA) [Gaston 2013]
Purification in Spinacia oleracea: native GAPDH is purified from spinach chloroplasts [Zaffagnini 2007]; ammonium sulfate precipitation and Q-Sepharose column chromatography [Holtgrefe 2008]
Natural substrates and products in Haemonchus contortus: D-glyceraldehyde 3-phosphate + phosphate + NAD+ -> 3-phospho-D-glyceroyl phosphate + NADH + H+ [Han 2011]; D-glyceraldehyde 3-phosphate + phosphate + NAD+ <=> 3-phospho-D-glyceroyl phosphate + NADH + H+ [Sahoo 2013b]
Substrates and products in Haemonchus contortus: D-glyceraldehyde 3-phosphate + phosphate + NAD+ -> 3-phospho-D-glyceroyl phosphate + NADH [Han 2011]
Cofactors in Haemonchus contortus: NAD+ [Han 2011, Sahoo 2013b]; NADH [Sahoo 2013b]
Metals and ions in Haemonchus contortus: Mg2+ (activates) [Sahoo 2013b]
Activators (+) in Haemonchus contortus: ATP (required) [Sahoo 2013b]
Specific activity in Haemonchus contortus: 46 µmol/min/mg (pH 8.0, 40°C) [Han 2011]; 0.3 µmol/min/mg (freshly isolated enzyme, complement-C3-binding protein activity, pH 8.0, temperature not specified in the publication) [Sahoo 2013b]; 1 µmol/min/mg (isolated enzyme from fresh parasites, GAPDH activity, pH 8.0, temperature not specified in the publication) [Sahoo 2013b]
Function in Haemonchus contortus: physiological function (the enzyme inhibits complement function as measured by haemolytic assay and membrane attack complex (MAC) formation, C3-binding property of Haemonchus contortus GAPDH is an additional function of the enzyme, and it represents another entity of complement-binding protein. Key role of the protein in immune modulation) [Sahoo 2013b]
Localisation in Haemonchus contortus: extracellular (the enzyme is part of the excretory-secretory products of the parasite) [Sahoo 2013b]
Source tissue in Haemonchus contortus: adult [Han 2011, Sahoo 2013b]; larva [Sahoo 2013b]
Post-translational modification in Haemonchus contortus: no signal peptide is found in the deduced protein [Han 2011]
Subunits in Haemonchus contortus: x * 36446, calculated from amino acid sequence [Han 2011]; x * 38000, SDS-PAGE [Han 2011]; x * 36446, calculated, x * 38000, SDS-PAGE [Han 2011]; x * 14000, SDS-PAGE, probably truncated form, x * 37000, native enzyme, SDS-PAGE, x * 43000, recombinant His-tagged enzyme, SDS-PAGE [Sahoo 2013b]; isolation of a truncated form of the protein from the excretory-secretory products of the parasite worms using C3-affinity chromatography, and identification by mass spectroscopy as glyceraldehyde-3-phosphate dehydrogenase, GAPDH [Sahoo 2013b]
Molecular weight in Haemonchus contortus: 36446 Da (x * 36446, calculated from amino acid sequence) [Han 2011]; 36446 Da (x * 36446, calculated, x * 38000, SDS-PAGE) [Han 2011]; 38000 Da (x * 38000, SDS-PAGE) [Han 2011]; 38000 Da (x * 36446, calculated, x * 38000, SDS-PAGE) [Han 2011]; 140000-150000 Da (native PAGE) [Sahoo 2013b]
pH optimum in Haemonchus contortus: 8 (when the pH is above 8.0, the enzyme displays a sharp decrease in catalytic activity. However, when the pH is below 8.0, the enzymatic activity does not decrease so sharply) [Han 2011]; 8 [Han 2011]; 8 (assay at) [Sahoo 2013b]
pH range in Haemonchus contortus: 8 (sharp decrease in activity above) [Han 2011]
Temperature optimum in Haemonchus contortus: 40 °C [Han 2011]
Temperature range in Haemonchus contortus: 20-45 °C (temperatures varying between 20 and 45°C do not greatly affect enzymatic activity. However, thermal inactivation occurs above 45°C and results in a total loss of activity at 75°C) [Han 2011]; 20-45 °C [Han 2011]
pI in Haemonchus contortus: 8.2 (calculated) [Han 2011]
pH stability in Haemonchus contortus: 5-9 [Han 2011]
Thermal stability in Haemonchus contortus: 75 °C (the enzyme maintains activity at high temperatures of up to 75°C) [Han 2011]
Cloning in Haemonchus contortus: expressed in Escherichia coli BL21(DE3) cells [Han 2011]; DNA and amino acid sequence determination and analysis, recombinant expression of His-tagged enzyme in Escherichia coli [Sahoo 2013b]
Purification in Haemonchus contortus: Ni-NTA column chromatography [Han 2011]
Reaction and mechanism in Mycobacterium tuberculosis: D-glyceraldehyde 3-phosphate + phosphate + NAD+ = 3-phospho-D-glyceroyl phosphate + NADH + H+ (the conserved residue C158 is responsible for nucleophilic catalysis and the conserved residue H185 acts as a catalytic base. The enzyme exhibits a kinetic mechanism in which first NAD+, then D-glyceraldehyde 3-phosphate bind to the active site resulting in the formation of a covalently bound thiohemiacetal intermediate. After oxidation of the thiohemiacetal and subsequent nucleotide exchange (NADH off, NAD+ on), the binding of inorganic phosphate and phosphorolysis yields the product 3-phospho-D-glyceroyl phosphate. Solvent and multiple kinetic isotope effects revealed that the first halfreaction is rate limiting and utilizes a step-wise mechanism for thiohemiacetal oxidation via a transient alkoxide to promote hydride transfer and thioester formation) [Wolfson-Stofko 2013]
Natural substrates and products in Mycobacterium tuberculosis: D-glyceraldehyde 3-phosphate + phosphate + NAD+ <=> 3-phospho-D-glyceroyl phosphate + NADH + H+ [Wolfson-Stofko 2013]; D-glyceraldehyde 3-phosphate + phosphate + NAD+ -> 3-phospho-D-glyceroyl phosphate + NADH + H+ [Malhotra 2017]
Substrates and products in Mycobacterium tuberculosis: D-glyceraldehyde 3-phosphate + arsenate + NAD+ <=> 1-arseno-3-phosphoglycerate + NADH + H+ [Wolfson-Stofko 2013]
Cofactors in Mycobacterium tuberculosis: no activity with NADP+ [Wolfson-Stofko 2013]; NAD+ [Wolfson-Stofko 2013, Malhotra 2017]; NADH [Wolfson-Stofko 2013]
Inhibitors (-) in Mycobacterium tuberculosis: arsenate (linear substrate inhibition, competitive versus phosphate) [Wolfson-Stofko 2013]; iodoacetamide (an irreversible, cysteine-specific alkylator, inactivation kinetics for inactivation of mutant C162A) [Wolfson-Stofko 2013]; NADH (noncompetitive inhibition versus D-glyceraldehyde 3-phosphate, competitive inhibition versus both NAD+ and arsenate) [Wolfson-Stofko 2013]; phosphate (linear substrate inhibition, competitive versus arsenate) [Wolfson-Stofko 2013]
Ki in Mycobacterium tuberculosis: 0.014 mM for NADH (versus NAD+, pH 8.0, temperature not specified in the publication, recombinant His-tagged wild-type enzyme) [Wolfson-Stofko 2013]; 0.024 mM for NADH (versus D-glyceraldehyde 3-phosphate, pH 8.0, temperature not specified in the publication, recombinant His-tagged wild-type enzyme) [Wolfson-Stofko 2013]; 0.037 mM for NADH (versus arsenate, pH 8.0, temperature not specified in the publication, recombinant His-tagged wild-type enzyme) [Wolfson-Stofko 2013]; 60 mM for phosphate (pH 8.0, temperature not specified in the publication, recombinant His-tagged wild-type enzyme) [Wolfson-Stofko 2013]; 93 mM for arsenate (pH 8.0, temperature not specified in the publication, recombinant His-tagged wild-type enzyme) [Wolfson-Stofko 2013]
KM in Mycobacterium tuberculosis: kinetic isotope effects. The enzyme exhibits a kinetic mechanism in which first NAD+, then D-glyceraldehyde 3-phosphate bind to the active site resulting in the formation of a covalently bound thiohemiacetal intermediate. After oxidation of the thiohemiacetal and subsequent nucleotide exchange (NADH off, NAD+ on), the binding of inorganic phosphate and phosphorolysis yields the product 3-phospho-D-glyceroyl phosphate. Solvent and multiple kinetic isotope effects revealed that the first halfreaction is rate limiting and utilizes a step-wise mechanism for thiohemiacetal oxidation via a transient alkoxide to promote hydride transfer and thioester formation. steady-state kinetics [Wolfson-Stofko 2013]; 6 mM for phosphate (pH 8.0, temperature not specified in the publication, recombinant His-tagged wild-type enzyme) [Wolfson-Stofko 2013]
Function in Mycobacterium tuberculosis: metabolism (the enzyme is involved in glycolysis) [Wolfson-Stofko 2013]; kinetic and chemical mechanism of Mtb-GAPDH, overview. C158 is the active site nucleophile reacting with the aldehyde group of D-glyceraldehyde 3-phosphate to generate the thiohemiacetal and H185 is additionally required to either stabilize thiolate anion formation or act as a catalytic acid/base group [Wolfson-Stofko 2013]; structure homology modeling of GAPDH using the tetrameric GAPDH structure from Bacillus stearothermophilus (PDB ID 1GD1) as template. The glycine-valine-asparagine tripeptide sequence (at positions 140, 141, and 142 respectively) is highly conserved in several GAPDH homologues [Malhotra 2017]; physiological function (Mycobacterium tuberculosis relocates several housekeeping proteins to the cell surface for capture and internalization of host iron carrier protein transferrin. One of the identified receptors is the glycolytic enzyme glyceraldehyde-3-phosphate dehydrogenase (GAPDH). Mycobacterium tuberculosis glyceraldehyde-3-phosphate dehydrogenase (GAPDH) functions as a receptor for human lactoferrin. Human lactoferrin is sequestered at the bacterial surface by GAPDH. The enzyme is a virulence factor in the bacterium. Iron is chelated by the siderophore and transported via specific iron regulated transporters) [Malhotra 2017]
Localisation in Mycobacterium tuberculosis: cytosol [Malhotra 2017]
Variants in Mycobacterium tuberculosis: C158A (site-directed mutagenesis, inactive mutant) [Wolfson-Stofko 2013]; C162A (site-directed mutagenesis, the mutant exhibits a comparable Vmax to the wild-type enzyme and only a 2fold increased Km value for D-glyceraldehyde 3-phosphate) [Wolfson-Stofko 2013]; H185A (site-directed mutagenesis, inactive mutant) [Wolfson-Stofko 2013]; N142S (naturally occuring mutation, resulting in a non-significant structural change, since Ser at position 142 also shows a similar characteristic to the wild-type residues N142, experimentally the mutation results in a loss of enzyme activity) [Malhotra 2017]; P295L (naturally occuring mutation) [Malhotra 2017]
Subunits in Mycobacterium tuberculosis: homotetramer (4 * 36000, SDS-PAGE) [Malhotra 2017]
pH optimum in Mycobacterium tuberculosis: 8 (assay at) [Wolfson-Stofko 2013]; 8.5 (assay at) [Malhotra 2017]
pH range in Mycobacterium tuberculosis: 5.5-8.5 (lack of any pH dependence of the kinetic parameters in the pH range tested, recombinant His6-tagged wild-type enzyme) [Wolfson-Stofko 2013]
Temperature optimum in Mycobacterium tuberculosis: 25 °C (assay at) [Malhotra 2017]
pH stability in Mycobacterium tuberculosis: 5.5-8.5 (pH stability range of purified recombinant His6-tagged wild-type enzyme) [Wolfson-Stofko 2013]
Cloning in Mycobacterium tuberculosis: gene Rv1436, recombinant expression of N-terminally His6-tagged wild-type and mutant enzymes in Escherichia coli [Wolfson-Stofko 2013]; gene gap, recombinant expression of His-tagged wild-type and mutant enzymes in Mycobacterium tuberculosis strain H37Ra cell cytosol [Malhotra 2017]
Purification in Mycobacterium tuberculosis: recombinant N-terminally His6-tagged wild-type and mutant enzymes from Escherichia coli by nickel affinity chromatography and dialysis to over 965% purity [Wolfson-Stofko 2013]; recombinant His-tagged wild-type and mutant enzymes from Mycobacterium tuberculosis strain H37Ra cell cytosol by nickel affinity chromatography [Malhotra 2017]
Natural substrates and products in Haloarcula vallismortis: D-glyceraldehyde 3-phosphate + phosphate + NAD+ -> 3-phospho-D-glyceroyl phosphate + NADH (key enzyme of glycolysis) [Krishnan 1990]
Substrates and products in Haloarcula vallismortis: D-glyceraldehyde 3-phosphate + phosphate + NAD+ -> 3-phospho-D-glyceroyl phosphate + NADH [Krishnan 1990]; D-glyceraldehyde 3-phosphate + arsenate + NAD+ -> 3-phospho-D-glyceroyl arsenate + NADH + H+ (strictly NAD+-dependent enzyme. The maximal velocity for the reaction with arsenate instead of phosphate is about 10 times higher. The maximal reaction velocity is higher with arsenate because the degradation of the instable product phospho-arseno glyceric acid pushes the reaction into the direction of phospho-arseno glyceric acid formation) [Prüss 1993]; D-glyceraldehyde 3-phosphate + phosphate + NAD+ -> 3-phospho-D-glyceroyl phosphate + NADH + H+ (strictly NAD+-dependent enzyme) [Prüss 1993]
Cofactors in Haloarcula vallismortis: NAD+ [Krishnan 1990]; NAD+ (strictly NAD+-dependent enzyme. No acitivity with NADP + as coenzyme can be detected) [Prüss 1993]
Metals and ions in Haloarcula vallismortis: K+ (KCl, activity is enhanced by increasing concentrations of the salt) [Krishnan 1990]; LiCl (activity is partly enhanced) [Krishnan 1990]; NaCl (activity is enhanced by increasing concentrations of the salt) [Krishnan 1990]; NH4Cl (activity is enhanced by increasing concentrations of the salt) [Krishnan 1990]; RbCl (activity is enhanced by increasing concentrations of the salt. Optimum activity in 3 M RbCl) [Krishnan 1990]; KCl (exhibits its highest activity in 2 mol/l KCl at 45°C) [Prüss 1993]
Activators (+) in Haloarcula vallismortis: 2-mercaptoethanol (maximal activation at 5 mM, dependent on sulfhydryl compound) [Krishnan 1990]; GSH (dependent on sulfhydryl compound) [Krishnan 1990]
Inhibitors (-) in Haloarcula vallismortis: (NH4)2SO4 [Krishnan 1990]; Cu2+ (1 mM CuCl2, complete inhibition) [Krishnan 1990]; HgCl2 (1 mM, complete inhibition) [Krishnan 1990]; iodoacetamide (5 mM, complete inhibition) [Krishnan 1990]; PCMB (5 mM, complete inhibition) [Krishnan 1990]; pentalenolactone (insensitive to) [Krishnan 1990]
KM in Haloarcula vallismortis: 0.053 mM for D-glyceraldehyde 3-phosphate [Krishnan 1990]; 0.5-1 mM for NAD+ (45°C, pH 7.8) [Prüss 1993]; 1.25 mM for phosphate (45°C, pH 7.8) [Prüss 1993]; 8.3 mM for arsenate (45°C, pH 7.8) [Prüss 1993]; 15 mM for D-glyceraldehyde 3-phosphate (45°C, pH 7.8) [Prüss 1993]
Specific activity in Haloarcula vallismortis: 41.5 µmol/min/mg [Krishnan 1990]
Subunits in Haloarcula vallismortis: tetramer (4 * 40000, SDS-PAGE) [Krishnan 1990]; tetramer (4 * 38000, cetyltrimethyl ammonium bromide PAGE) [Prüss 1993]
Molecular weight in Haloarcula vallismortis: 40000 Da (4 * 40000, SDS-PAGE) [Krishnan 1990]; 190000 Da (gel filtration) [Krishnan 1990]; 38000 Da (4 * 38000, cetyltrimethyl ammonium bromide PAGE) [Prüss 1993]; 160000 Da (gel filtration) [Prüss 1993]
pH optimum in Haloarcula vallismortis: 8.6 [Krishnan 1990]; 7.8 (assay at) [Prüss 1993]
Temperature optimum in Haloarcula vallismortis: 45 °C (the enzyme exhibits its highest activity in 2 mol/l KCl at 45°C) [Prüss 1993]
pI in Haloarcula vallismortis: 4.25 (isoelectric focusing) [Prüss 1993]
Thermal stability in Haloarcula vallismortis: temperature of 50% inactivation increases by 15°C, when KCl concentration is increased from 1 M to 4 M or when 1 M KCl is replaced by 1 M (NH4)2SO4 [Krishnan 1990]; 15 °C (activity is lost after several min below 15°C) [Prüss 1993]; 22 °C (at room temperature the enzyme is stable for several weeks) [Prüss 1993]
Stability in Haloarcula vallismortis: very stable in 4 M KCl. Inactivated within 12 h in 0.5 M KCl, 50 mM Tris-HCl, pH 8.0, at 25°C [Krishnan 1990]; it cannot be stabilized with sorbitol, glucose, polyethylene glycol 400, beta-alanine, glycine or glycerol [Prüss 1993]; stable for many days in all buffers, containing more than 2 mol/l salt [Prüss 1993]
Substrates and products in Neisseria meningitidis: acetaldehyde + phosphate + NAD+ -> acetyl phosphate + NADH [Fourrat 2007c]; D-glyceraldehyde 3-phosphate + NAD+ -> D-3-phosphoglycerate + NADH [Fourrat 2007c]; D-glyceraldehyde 3-phosphate + phosphate + NAD+ -> 3-phospho-D-glyceroyl phosphate + NADH + H+ [Fourrat 2007c]; glyceraldehyde + NAD+ + H2O -> glycerate + NADH + H+ [Fourrat 2007c]; glyceraldehyde 3-phosphate + NAD+ -> ? + NADH [Fourrat 2007c]; no activity with NADP+ [Fourrat 2007c]
Cofactors in Neisseria meningitidis: undetectable activity with NADP+ [Fourrat 2007c]; NAD+ [Fourrat 2007c]; NAD+ (absolute specificity for NAD+) [Fourrat 2007c]
Inhibitors (-) in Neisseria meningitidis: beta-mercaptoethanol (strong inhibition at 10 mM) [Fourrat 2007c]; dithiothreitol (strong inhibition at 2 mM) [Fourrat 2007c]; NADH, glucose-1-phosphate, AMP, ADP, ATP, and fructose-6-phosphate do not affect kinetic properties of GAPN and no change in cofactor preference from NAD+ to NADP+ in the presence of these metabolic intermediates is detected [Fourrat 2007c]; NADP+ (75% inhibition in the presence of 2 mM NADP+) [Fourrat 2007c]; NADPH [Fourrat 2007c]
KM in Neisseria meningitidis: 0.057 mM for NAD+ (recombinant enzyme, in the presence of D-glyceraldehyde 3-phosphate, in 50 mM Tricine buffer (pH 8.5), at 25°C) [Fourrat 2007c]; 0.088 mM for NAD+ (recombinant enzyme, in 50 mM Tricine buffer (pH 8.5), in the presence of glyceraldehyde, at 25°C) [Fourrat 2007c]; 0.109 mM for NAD+ (recombinant enzyme, in 50 mM Tricine buffer (pH 8.5), in the presence of acetaldehyde, at 25°C) [Fourrat 2007c]; 0.2 mM for glyceraldehyde (recombinant enzyme, at 25°C) [Fourrat 2007c]; 0.31 mM for acetaldehyde (recombinant enzyme, in 50 mM Tricine buffer (pH 8.5), at 25°C) [Fourrat 2007c]; 1.45 mM for D-glyceraldehyde 3-phosphate (recombinant enzyme, in 50 mM Tricine buffer (pH 8.5), at 25°C) [Fourrat 2007c]
kcat in Neisseria meningitidis: 4.03 s-1 for acetaldehyde (recombinant enzyme, in 50 mM Tricine buffer (pH 8.5), at 25°C) [Fourrat 2007c]; 4.35 s-1 for glyceraldehyde (recombinant enzyme, in 50 mM Tricine buffer (pH 8.5), at 25°C) [Fourrat 2007c]; 24.51 s-1 for D-glyceraldehyde 3-phosphate (recombinant enzyme, in 50 mM Tricine buffer (pH 8.5), at 25°C) [Fourrat 2007c]
Specific activity in Neisseria meningitidis: 0.52 µmol/min/mg (recombinant enzyme from crude extract, in 50 mM Tricine buffer (pH 8.5), at 25°C) [Fourrat 2007c]; 2.16 µmol/min/mg (crude extract, at 25°C) [Fourrat 2007c]; 25.1 µmol/min/mg (recombinant enzyme after 48.3fold purification, in 50 mM Tricine buffer (pH 8.5), at 25°C) [Fourrat 2007c]
Subunits in Neisseria meningitidis: homotetramer (4 * 50000, SDS-PAGE) [Fourrat 2007c]; homotetramer (4 * 51000, native PAGE slab gels with varying acrylamide concentrations of 5-10% (w/v) in the absence of SDS) [Fourrat 2007c]
Molecular weight in Neisseria meningitidis: 50000 Da (4 * 50000, SDS-PAGE) [Fourrat 2007c]; 51000 Da (4 * 51000, native PAGE slab gels with varying acrylamide concentrations of 5-10% (w/v) in the absence of SDS) [Fourrat 2007c]; 200000 Da (SDS-PAGE) [Fourrat 2007c]; 208000 Da (native PAGE slab gels with varying acrylamide concentrations of 5-10% (w/v) in the absence of SDS) [Fourrat 2007c]; 209200 Da (calculated from amino acid sequence) [Fourrat 2007c]
pH optimum in Neisseria meningitidis: 9-10 [Fourrat 2007c]
Temperature optimum in Neisseria meningitidis: 64 °C [Fourrat 2007c]
pI in Neisseria meningitidis: 6.3 (isoelectric focusing) [Fourrat 2007c]
Cloning in Neisseria meningitidis: expressed in Escherichia coli XL1-blue cells transformed with pNeis2 [Fourrat 2007c]
Purification in Neisseria meningitidis: ammonium sulfate precipitation, DEAE-cellulose DE-52 column chromatography, and Cibacron Blue Sepharose column chromatography [Fourrat 2007c]

Enzyme: EC 1.2.1.12: glyceraldehyde-3-phosphate dehydrogenase (phosphorylating).
Protein in Plasmodium falciparum: studied in [Satchell 2005]; PF3D7_1462800 (Q8IKK7) [Robien 2006]; B0F3R3 (fragment) [Akinyi 2008]; Q8T6B1 [Sangolgi 2016]
Names used in Plasmodium falciparum: GAPDH [Satchell 2005]; glyceraldehyde-3-phosphate dehydrogenase [Satchell 2005, Robien 2006, Sangolgi 2016]; PfGAPDH [Satchell 2005, Robien 2006, Sangolgi 2016]; D-glyceraldehyde-3-phosphate dehydrogenase [Robien 2006]; G3PDH [Akinyi 2008]
Protein in Spinacia oleracea: studied in [Speranza 1982, Speranza 1978, Mann 1979, Zaffagnini 2007, Trost 2006, Holtgrefe 2008]; GAPA (P19866) [Gaston 2013]
Names used in Spinacia oleracea: AnBn-GAPDH [Zaffagnini 2007]; GAPDH [Zaffagnini 2007, Trost 2006, Holtgrefe 2008, Gaston 2013]; glyceraldehyde-3-phosphate dehydrogenase [Zaffagnini 2007, Trost 2006, Gaston 2013]; A4-GAPDH [Trost 2006]; cytosolic NAD-dependent glyceraldehyde 3-P dehydrogenase [Holtgrefe 2008]
Protein in Haemonchus contortus: GAPDH (D9IL10) [Han 2011]; GAPDH (H6WVX3) (propagated in sheep and goat, isolated from sheep and goat abomasums (stomachs)) [Sahoo 2013b]
Names used in Haemonchus contortus: GAPDH [Han 2011, Sahoo 2013b]; NAD+-dependent glyceraldehyde-3-phosphate dehydrogenase [Han 2011]; complement-C3-binding protein [Sahoo 2013b]; glyceraldehyde-3-phosphate dehydrogenase [Sahoo 2013b]; H.c-C3BP [Sahoo 2013b]
Protein in Mycobacterium tuberculosis: gap (P9WN83) [Wolfson-Stofko 2013, Malhotra 2017]
Names used in Mycobacterium tuberculosis: GAPDH [Wolfson-Stofko 2013, Malhotra 2017]; glyceraldehyde 3-phosphate dehydrogenase [Wolfson-Stofko 2013]; Mtb-GAPDH [Wolfson-Stofko 2013]; Rv1436 [Wolfson-Stofko 2013]; GAP [Malhotra 2017]; glyceraldehyde-3-phosphate dehydrogenase [Malhotra 2017]
Protein in Haloarcula vallismortis: studied in [Krishnan 1990, Prüss 1993]
Protein in Neisseria meningitidis: studied in [Fourrat 2007c]
Names used in Neisseria meningitidis: GAPDH [Fourrat 2007c]; GAPN [Fourrat 2007c]; NAD-dependent non-phosphorylating glyceraldehyde-3-phosphate dehydrogenase [Fourrat 2007c]; NAD-dependent phosphorylating glyceraldehyde-3-phosphate dehydrogenase [Fourrat 2007c]

References:
[Krishnan 1990] Krishnan, G.; Altekar, W. Characterization of a halophilic glyceraldehyde-3-phosphate dehydrogenase from the archaebacterium Haloarcula vallismortis (1990), J. Gen. Appl. Microbiol., 36, 19-32.
[Speranza 1982] Speranza, M.L.; Ferri, G. Glyceraldehyde-3-phosphate dehydrogenase (glycolytic form) from spinach leaves (1982), Methods Enzymol., 89, 316-319.
[Speranza 1978] Speranza, M.L.; Gozzer, C. Purification and properties of NAD+-dependent glyceraldehyde-3-phosphate dehydrogenase from spinach leaves (1978), Biochim. Biophys. Acta, 522, 32-42.
[Mann 1979] Mann, K.H.; Mecke, D. Inhibition of spinach glyceraldehyde-3-phosphate dehydrogenase by pentalenolactone (1979), Nature, 282, 535-536.
[Satchell 2005] Satchell, J.F.; Malby, R.L.; Luo, C.S.; Adisa, A.; Alpyurek, A.E.; Klonis, N.; Smith, B.J.; Tilley, L.; Colman, P.M. Structure of glyceraldehyde-3-phosphate dehydrogenase from Plasmodium falciparum (2005), Acta Crystallogr. Sect. D, D61, 1213-1221.
[Zaffagnini 2007] Zaffagnini, M.; Michelet, L.; Marchand, C.; Sparla, F.; Decottignies, P.; Le Marechal, P.; Miginiac-Maslow, M.; Noctor, G.; Trost, P.; Lemaire, S.D. The thioredoxin-independent isoform of chloroplastic glyceraldehyde-3-phosphate dehydrogenase is selectively regulated by glutathionylation (2007), FEBS J., 274, 212-226.
[Trost 2006] Trost, P.; Fermani, S.; Marri, L.; Zaffagnini, M.; Falini, G.; Scagliarini, S.; Pupillo, P.; Sparla, F. Thioredoxin-dependent regulation of photosynthetic glyceraldehyde-3-phosphate dehydrogenase: autonomous vs. CP12-dependent mechanisms (2006), Photosynth. Res., 89, 263-275.
[Robien 2006] Robien, M.A.; Bosch, J.; Buckner, F.S.; Van Voorhis, W.C.; Worthey, E.A.; Myler, P.; Mehlin, C.; Boni, E.E.; Kalyuzhniy, O.; Anderson, L.; Lauricella, A.; Gulde, S.; Luft, J.R.; DeTitta, G.; Caruthers, J.M.; Hodgson, K.O.; Soltis, M.; Zucker, F.; Verlinde, C.L.; Merritt, E.A.; Schoenfeld, L.W.; Hol, W.G. Crystal structure of glyceraldehyde-3-phosphate dehydrogenase from Plasmodium falciparum at 2.25 A resolution reveals intriguing extra electron density in the active site (2006), Proteins, 62, 570-577.
[Akinyi 2008] Akinyi, S.; Gaona, J.; Meyer, E.V.; Barnwell, J.W.; Galinski, M.R.; Corredor, V. Phylogenetic and structural information on glyceraldehyde-3-phosphate dehydrogenase (G3PDH) in Plasmodium provides functional insights (2008), Infect. Genet. Evol., 8, 205-212.
[Fourrat 2007c] Fourrat, L.; Iddar, A.; Valverde, F.; Serrano, A.; Soukri, A. Cloning, gene expression and characterization of a novel bacterial NAD-dependent non-phosphorylating glyceraldehyde-3-phosphate dehydrogenase from Neisseria meningitidis strain Z2491 (2007), Mol. Cell. Biochem., 305, 209-219.
[Holtgrefe 2008] Holtgrefe, S.; Gohlke, J.; Starmann, J.; Druce, S.; Klocke, S.; Altmann, B.; Wojtera, J.; Lindermayr, C.; Scheibe, R. Regulation of plant cytosolic glyceraldehyde 3-phosphate dehydrogenase isoforms by thiol modifications (2008), Physiol. Plant., 133, 211-228.
[Han 2011] Han, K.; Xu, L.; Yan, R.; Song, X.; Li, X. Cloning, expression and characterization of NAD+-dependent glyceraldehyde-3-phosphate dehydrogenase of adult Haemonchus contortus (2011), J. Helminthol., 85, 421-429.
[Prüss 1993] Prüss, B.; Meyer, H.E.; Holldorf, A.W. Characterization of the glyceraldehyde 3-phosphate dehydrogenase from the extremely halophilic archaebacterium Haloarcula vallismortis (1993), Arch. Microbiol., 160, 5-11.
[Wolfson-Stofko 2013] Wolfson-Stofko, B.; Hadi, T.; Blanchard, J.S. Kinetic and mechanistic characterization of the glyceraldehyde 3-phosphate dehydrogenase from Mycobacterium tuberculosis (2013), Arch. Biochem. Biophys., 540, 53-61 .
[Sahoo 2013b] Sahoo, S.; Murugavel, S.; Devi, I.K.; Vedamurthy, G.V.; Gupta, S.C.; Singh, B.P.; Joshi, P. Glyceraldehyde-3-phosphate dehydrogenase of the parasitic nematode Haemonchus contortus binds to complement C3 and inhibits its activity (2013), Parasite Immunol., 35, 457-467 .
[Gaston 2013] Gaston, D.; Roger, A. Functional divergence and convergent evolution in the plastid-targeted glyceraldehyde-3-Phosphate dehydrogenases of diverse eukaryotic algae (2013), PLoS ONE, 8, e70396 .
[Sangolgi 2016] Sangolgi, P.B.; Balaji, C.; Dutta, S.; Jindal, N.; Jarori, G.K. Cloning, expression, purification and characterization of Plasmodium spp. glyceraldehyde-3-phosphate dehydrogenase (2016), Protein Expr. Purif., 117, 17-25 .
[Malhotra 2017] Malhotra, H.; Patidar, A.; Boradia, V.M.; Kumar, R.; Nimbalkar, R.D.; Kumar, A.; Gani, Z.; Kaur, R.; Garg, P.; Raje, M.; Raje, C.I. Mycobacterium tuberculosis glyceraldehyde-3-phosphate dehydrogenase (GAPDH) functions as a receptor for human lactoferrin (2017), Front. Cell. Infect. Microbiol., 7, 245 .